rottlerin
Homo sapiens, Comparative Toxicogenomics Database, MeSH C085746

Rottlerin results in increased expression of protein:
- ATG7, BAX, BECN1 (PMID 22902833)
- CXCL8, IL6, MIF (PMID 37722575)
- DDIT3, GDF15, HSPA5 (PMID 22410117)

Rottlerin results in decreased phosphorylation of protein:
- MAP2K1, MAPK14, RAF1, RB1 (PMID 15949478)
- AKT1, MTOR (PMID 22902833)

Rottlerin results in decreased activity of protein:
- MAPKAPK2, MAPKAPK5 (PMID 10998351)
- CYP19A1 (PMID 15955695)
- PRKCD (PMID 15949478)
- PRKCQ (PMID 15691325)

Rottlerin results in decreased expression of protein:
- BCL2, BCL2L1, XIAP (PMID 22902833)

Rottlerin results in increased cleavage of protein:
- CASP3, CASP9, PARP1 (PMID 22902833)

Rottlerin results in increased activity of protein:
- CASP3 (PMID 22410117)
- NTS (PMID 18313772)

Rottlerin affects the localization of protein:
- CLDN1, TJP1 (PMID 19297429)

Rottlerin results in increased expression of mRNA:
- GDF15 (PMID 22410117)
- ULBP1 (PMID 21951556)

Rottlerin results in decreased expression of mRNA:
- HAMP (PMID 25633564)

Rottlerin affects the localization of protein modified form:
- OCLN (PMID 19297429)

Interactions in context:
- rottlerin inhibits the reaction [[ABL1 protein results in increased phosphorylation of and results in decreased activity of PPARG protein] which results in increased expression of COL1A1 protein] (PMID 17030193)
- rottlerin inhibits the reaction [Serotonin results in increased expression of ACAT1 protein] (PMID 16157345)
- rottlerin inhibits the reaction [NTS protein results in increased phosphorylation of and results in increased activity of AKT1 protein] (PMID 15177934)
- 3-methyladenine inhibits the reaction [rottlerin results in increased expression of ATG7 protein] (PMID 22902833)
- rottlerin inhibits the reaction [Doxorubicin results in increased activity of BAK1 protein] (PMID 15917298)
- 3-methyladenine inhibits the reaction [rottlerin results in increased expression of BECN1 protein] (PMID 22902833)
- rottlerin inhibits the reaction [Tetradecanoylphorbol Acetate results in increased expression of BIRC3 mRNA] (PMID 14527959)
- rottlerin inhibits the reaction [NSC606985 results in increased activity of CASP3 protein] (PMID 19662097)
- rottlerin inhibits the reaction [Ursodeoxycholic Acid results in increased cleavage of CASP3 protein] (PMID 21362627)
- rottlerin inhibits the reaction [Ursodeoxycholic Acid results in increased cleavage of CASP6 protein] (PMID 21362627)
- [Sorafenib co-treated with rottlerin] results in decreased expression of CCND1 protein (PMID 16959960)
- [Sorafenib co-treated with rottlerin] results in decreased expression of CCND3 protein (PMID 16959960)
- rottlerin inhibits the reaction [Tretinoin results in increased expression of CD38 mRNA] (PMID 21393419)
- rottlerin inhibits the reaction [Tretinoin results in increased expression of CD38 protein] (PMID 21393419)
- [Sorafenib co-treated with rottlerin] results in decreased expression of CDK4 protein (PMID 16959960)
- [Sorafenib co-treated with rottlerin] results in decreased expression of CDK6 protein (PMID 16959960)
- rottlerin inhibits the reaction [Tetradecanoylphorbol Acetate results in increased expression of CDKN1A protein] (PMID 15976015)
- rottlerin inhibits the reaction [NSC606985 results in decreased expression of CEBPA protein] (PMID 19662097)
- rottlerin inhibits the reaction [NSC606985 results in increased ubiquitination of CEBPA protein] (PMID 19662097)
- rottlerin results in increased expression of and affects the localization of CLDN4 protein (PMID 19297429)
- rottlerin inhibits the reaction [Acetaldehyde results in increased expression of COL1A1 mRNA] (PMID 17030193)
- rottlerin inhibits the reaction [Acetaldehyde results in increased expression of COL1A1 protein] (PMID 17030193)
- rottlerin inhibits the reaction [Deferoxamine results in increased expression of CXCL8 protein] (PMID 17097691)
- rottlerin inhibits the reaction [Curcumin results in increased expression of DDIT3 mRNA] (PMID 17171638)
- rottlerin inhibits the reaction [Irinotecan metabolite results in increased phosphorylation of EGFR protein] (PMID 15723263)
- rottlerin inhibits the reaction [Irinotecan results in increased phosphorylation of EGFR protein] (PMID 15723263)
- rottlerin inhibits the reaction [NTS protein results in increased phosphorylation of and results in increased activity of EGFR protein] (PMID 15177934)
- rottlerin promotes the reaction [EIF4E protein binds to EIF4EBP1 protein] (PMID 19771169)
- rottlerin inhibits the reaction [MTOR protein results in increased phosphorylation of EIF4EBP1 protein] (PMID 19771169)
- rottlerin inhibits the reaction [Tetradecanoylphorbol Acetate affects the localization of FOS protein] (PMID 20599481)
- rottlerin inhibits the reaction [[3-methylquercetin results in increased activity of NFE2L2 protein] which results in increased expression of GCLC protein] (PMID 24211276)
- rottlerin inhibits the reaction [Plant Extracts results in increased expression of GCLC protein] (PMID 30626086)
- 2-(2-amino-3-methoxyphenyl)-4H-1-benzopyran-4-one inhibits the reaction [rottlerin results in increased expression of GDF15 protein] (PMID 22410117)
- GDF15 affects the susceptibility to rottlerin (PMID 22410117)
- SB 203580 inhibits the reaction [rottlerin results in increased expression of GDF15 protein] (PMID 22410117)
- rottlerin promotes the reaction [GRP protein modified form results in increased chemical synthesis of Inositol Phosphates] (PMID 18313772)
- rottlerin inhibits the reaction [2-butenal results in increased expression of HMOX1 mRNA] (PMID 21238556)
- rottlerin inhibits the reaction [2-butenal results in increased expression of HMOX1 protein] (PMID 21238556)
- rottlerin inhibits the reaction [[3-methylquercetin results in increased activity of NFE2L2 protein] which results in increased expression of HMOX1 protein] (PMID 24211276)
- rottlerin inhibits the reaction [Acrolein results in increased expression of HMOX1 mRNA] (PMID 18048804)
- rottlerin inhibits the reaction [Curcumin results in increased expression of HMOX1 protein] (PMID 18357586)
- rottlerin inhibits the reaction [Plant Extracts results in increased expression of HMOX1 protein] (PMID 30626086)
- rottlerin inhibits the reaction [NSC606985 results in decreased expression of HNRNPK protein] (PMID 19747914)
- rottlerin inhibits the reaction [IFNA2 protein results in increased expression of PLSCR1 mRNA] (PMID 16260419)
- rottlerin inhibits the reaction [IFNA2 protein results in increased expression of PLSCR1 protein] (PMID 16260419)
- rottlerin inhibits the reaction [IFNA2 protein results in increased phosphorylation of and results in increased activity of PRKCD protein] (PMID 16260419)
- rottlerin inhibits the reaction [pomalidomide promotes the reaction [[Tetradecanoylphorbol Acetate co-treated with Ionomycin] results in increased expression of IL2 protein]] (PMID 16241859)
- rottlerin inhibits the reaction [Tetradecanoylphorbol Acetate affects the localization of JUN protein] (PMID 20599481)
- rottlerin inhibits the reaction [Tetradecanoylphorbol Acetate results in increased expression of and results in increased activity of JUN protein] (PMID 18628248)
- rottlerin inhibits the reaction [Tetradecanoylphorbol Acetate results in increased expression of and results in increased phosphorylation of JUN protein] (PMID 18628248)
- rottlerin inhibits the reaction [Acetaldehyde results in increased phosphorylation of and results in increased activity of MAPK1 protein] (PMID 17030193)
- rottlerin inhibits the reaction [Acrylonitrile results in increased phosphorylation of MAPK1 protein] (PMID 17080406)
- rottlerin inhibits the reaction [Curcumin results in increased expression of MAPK1 protein] (PMID 18357586)
- rottlerin inhibits the reaction [NTS protein results in increased phosphorylation of and results in increased activity of MAPK1 protein] (PMID 15177934)
- rottlerin inhibits the reaction [Tetradecanoylphorbol Acetate results in increased phosphorylation of MAPK1 protein] (PMID 18628248, 20599481)
- [Sorafenib co-treated with rottlerin] results in decreased phosphorylation of MAPK1 protein (PMID 16959960)
- rottlerin inhibits the reaction [Acetaldehyde results in increased phosphorylation of and results in increased activity of MAPK3 protein] (PMID 17030193)
- rottlerin inhibits the reaction [Acrylonitrile results in increased phosphorylation of MAPK3 protein] (PMID 17080406)
- rottlerin inhibits the reaction [Curcumin results in increased expression of MAPK3 protein] (PMID 18357586)
- rottlerin inhibits the reaction [NTS protein results in increased phosphorylation of and results in increased activity of MAPK3 protein] (PMID 15177934)
- rottlerin inhibits the reaction [Tetradecanoylphorbol Acetate results in increased phosphorylation of MAPK3 protein] (PMID 18628248, 20599481)
- [Sorafenib co-treated with rottlerin] results in decreased phosphorylation of MAPK3 protein (PMID 16959960)
- rottlerin inhibits the reaction [Doxorubicin results in increased phosphorylation of MAPK8 protein] (PMID 15917298)
- rottlerin inhibits the reaction [Tetradecanoylphorbol Acetate results in increased phosphorylation of MAPK8 protein] (PMID 20599481)
- rottlerin inhibits the reaction [Tetradecanoylphorbol Acetate results in increased phosphorylation of MAPK9 protein] (PMID 20599481)
- rottlerin inhibits the reaction [MIF protein results in increased expression of MMP2 protein] (PMID 16872482)
- rottlerin inhibits the reaction [Tetradecanoylphorbol Acetate results in increased activity of MMP2 protein] (PMID 20599481)
- rottlerin inhibits the reaction [Tetradecanoylphorbol Acetate results in increased expression of MMP2 mRNA] (PMID 20599481)
- rottlerin inhibits the reaction [Acrolein affects the localization of NFE2L2 protein] (PMID 18048804)
- rottlerin inhibits the reaction [Cadmium Chloride affects the localization of NFE2L2 protein] (PMID 21787730)
- rottlerin inhibits the reaction [Cadmium Chloride results in increased expression of NQO1 mRNA] (PMID 21787730)
- rottlerin inhibits the reaction [Cadmium Chloride results in increased expression of NQO1 protein] (PMID 21787730)
- rottlerin inhibits the reaction [Plant Extracts results in increased expression of NQO1 protein] (PMID 30626086)
- rottlerin affects the reaction [NTS protein results in increased chemical synthesis of Inositol Phosphates] (PMID 18313772)
- rottlerin inhibits the reaction [PRL protein results in increased activity of ODC1 protein] (PMID 16520895)
- rottlerin inhibits the reaction [PLD1 protein promotes the reaction [cobaltous chloride results in increased expression of PTGS2 protein]] (PMID 17640750)
- PRKCD protein results in decreased susceptibility to rottlerin (PMID 22902833)
- rottlerin inhibits the reaction [Curcumin results in increased phosphorylation of PRKCD protein] (PMID 17171638)
- rottlerin inhibits the reaction [NSC606985 results in increased activity of and results in increased cleavage of PRKCD protein] (PMID 19662097)
- [rottlerin results in decreased activity of PRKCD protein] inhibits the reaction [Tetradecanoylphorbol Acetate promotes the reaction [benz(a)anthracene results in increased expression of TFF1 mRNA]] (PMID 22643241)
- rottlerin inhibits the reaction [Acrolein results in increased expression of PTGS2 mRNA] (PMID 17363696)
- rottlerin inhibits the reaction [Acrolein results in increased expression of PTGS2 protein] (PMID 17363696)
- rottlerin inhibits the reaction [manganese chloride results in increased expression of PTGS2 protein] (PMID 19084589)
- rottlerin inhibits the reaction [Tetradecanoylphorbol Acetate results in increased expression of SOD2 mRNA] (PMID 21705328)
- rottlerin inhibits the reaction [Tetradecanoylphorbol Acetate results in increased expression of SOD2 protein] (PMID 21705328)
- rottlerin inhibits the reaction [Tretinoin results in increased activity of STS protein] (PMID 16178010)
- rottlerin inhibits the reaction [TFAP2A protein binds to ULBP1 promoter] (PMID 21499124)
- rottlerin inhibits the reaction [Irinotecan metabolite results in increased secretion of TGFA protein] (PMID 15723263)
- rottlerin inhibits the reaction [Irinotecan results in increased secretion of TGFA protein] (PMID 15723263)
- rottlerin inhibits the reaction [Ursodeoxycholic Acid results in increased expression of TNFRSF10B] (PMID 21362627)
- rottlerin inhibits the reaction [VEGFA protein results in increased abundance of phosphatidylbutanol] (PMID 14704231)

Effects on cell and tissue processes:
- AKT1 mutant form promotes the reaction [rottlerin results in increased apoptotic process], in Pancreas, Neoplastic Stem Cells, Cells, Cultured (PMID 22902833)
- AKT1 protein inhibits the reaction [rottlerin results in increased apoptotic process], in Pancreas, Neoplastic Stem Cells, Cells, Cultured (PMID 22902833)
- AKT1 protein modified form inhibits the reaction [rottlerin results in increased apoptotic process], in Pancreas, Neoplastic Stem Cells, Cells, Cultured (PMID 22902833)
- ATG7 mutant form promotes the reaction [rottlerin results in increased apoptotic process], in Pancreas, Neoplastic Stem Cells, Cells, Cultured (PMID 22902833)
- BECN1 mutant form promotes the reaction [rottlerin results in increased apoptotic process], in Pancreas, Neoplastic Stem Cells, Cells, Cultured (PMID 22902833)
- benzyloxycarbonyl-valyl-alanyl-aspartic acid analog inhibits the reaction [rottlerin results in increased apoptotic process], in Pancreas, Neoplastic Stem Cells, Cells, Cultured (PMID 22902833)
- PRKCD mutant form promotes the reaction [rottlerin results in increased apoptotic process], in Pancreas, Neoplastic Stem Cells, Cells, Cultured (PMID 22902833)
- [Puromycin co-treated with Sirolimus co-treated with Methylphenazonium Methosulfate] promotes the reaction [rottlerin results in increased apoptotic process], in Pancreas, Neoplastic Stem Cells, Cells, Cultured (PMID 22902833)
- [rottlerin co-treated with Sirolimus] results in increased apoptotic process, in Pancreas, Neoplastic Stem Cells, Cells, Cultured (PMID 22902833)
- rottlerin inhibits the reaction [[Arsenic Trioxide co-treated with Bortezomib] results in increased apoptotic process], in Myeloid Progenitor Cells, Cell Line, Tumor (PMID 17495969)
- rottlerin inhibits the reaction [Ursodeoxycholic Acid results in increased apoptotic process], in Stomach, Cell Line, Tumor (PMID 21362627)
- rottlerin promotes the reaction [Sirolimus results in increased apoptotic process], in Mammary Glands, Human, Cell Line, Tumor (PMID 17700525)
- rottlerin results in increased apoptotic process, in Lymphoid Tissue, Cell Line, Tumor (PMID 19366808)
- rottlerin results in increased apoptotic process, in Pancreas, Neoplastic Stem Cells, Cells, Cultured (PMID 22902833)
- Sorafenib promotes the reaction [rottlerin results in increased apoptotic process], in Lymphoid Tissue, Cell Line, Tumor (PMID 19366808)
- rottlerin results in increased autophagosome, in Pancreas, Neoplastic Stem Cells, Cells, Cultured (PMID 22902833)
- 3-methyladenine inhibits the reaction [rottlerin results in increased autophagy], in Pancreas, Neoplastic Stem Cells, Cells, Cultured (PMID 22902833)
- ATG7 mutant form promotes the reaction [rottlerin results in increased autophagy], in Pancreas, Neoplastic Stem Cells, Cells, Cultured (PMID 22902833)
- BECN1 mutant form promotes the reaction [rottlerin results in increased autophagy], in Pancreas, Neoplastic Stem Cells, Cells, Cultured (PMID 22902833)
- PRKCD mutant form promotes the reaction [rottlerin results in increased autophagy], in Pancreas, Neoplastic Stem Cells, Cells, Cultured (PMID 22902833)
- rottlerin results in increased autophagy, in Pancreas, Neoplastic Stem Cells, Cells, Cultured (PMID 22902833)
- rottlerin results in decreased cell cycle, in Brain, Neuroglia, Cell Line, Tumor (PMID 16959960)
- [Sorafenib co-treated with rottlerin] results in decreased cell cycle, in Brain, Neuroglia, Cell Line, Tumor (PMID 16959960)
- [Sorafenib co-treated with rottlerin] results in increased cell death, in Brain, Neuroglia, Cell Line, Tumor (PMID 16959960)
- rottlerin promotes the reaction [Cadmium Chloride results in decreased cell population proliferation], in Astrocytes, Cell Line, Tumor (PMID 21787730)
- rottlerin results in decreased cell population proliferation, in Brain, Neuroglia, Cell Line, Tumor (PMID 16959960)
- rottlerin results in decreased cell population proliferation, in Pancreas, Neoplastic Stem Cells, Cells, Cultured (PMID 22902833)
- [Sorafenib co-treated with rottlerin] results in decreased cell population proliferation, in Brain, Neuroglia, Cell Line, Tumor (PMID 16959960)
- rottlerin results in increased lipid droplet formation, in Placenta, Cell Line, Tumor (PMID 37722575)
- rottlerin results in increased positive regulation of cell death, in Hepatocytes, Cell Line, Tumor (PMID 25633564)
- rottlerin affects regulation of mitochondrial membrane potential, in Placenta, Cell Line, Tumor, Mitochondria (PMID 37722575)
